curcuminoid biosynthesis

10 reactions in ModelSEED biochemistry, ordered through shared intermediates.

1. L-phenylalanine ammonia-lyase (trans-cinnamate-forming) (rxn00495): L-Phenylalanine <=> NH3 + (E)-Cinnamate. EC 4.3.1.24, 4.3.1.25, 4.3.1.5; dG'0 -1.0 +/- 0.2 kcal/mol (openTECR)
2. trans-Cinnamate:CoA ligase (AMP-forming) (rxn01613): ATP + CoA + (E)-Cinnamate <=> PPi + AMP + Cinnamoyl-CoA. EC 6.2.1.-, 6.2.1.12
3. RXN-11238.c (rxn21566): Cinnamoyl-CoA => 4-Coumaroyl-CoA
4. p-coumaroyl-CoA:p-coumaroyl-diketide-CoA C-coumaroyltransferase (thioester-hydrolysing and decarboxylating) (rxn14051): H2O + 4-Coumaroyl-CoA + p-Coumaroyl-diketide-CoA <=> 2 CoA + CO2 + Bisdemethoxycurcumin. EC 2.3.1.-, 2.3.1.219
5. feruloyl-CoA:malonyl-CoA C-feruloyltransferase (decarboxylating) (rxn13998): H+ + Malonyl-CoA + Feruloyl-CoA <=> CoA + CO2 + Feruloyl-diketide-CoA. EC 2.3.1.-
6. feruloyl-CoA:feruloyl-diketide-CoA C-feruloyltransferase (thioester-hydrolysing and decarboxylating) (rxn14065): H2O + Feruloyl-CoA + Feruloyl-diketide-CoA <=> 2 CoA + CO2 + Curcumin. EC 2.3.1.-, 2.3.1.217
7. p-coumaroyl-CoA:malonyl-CoA C-coumaroyltransferase (decarboxylating) (rxn14243): H+ + Malonyl-CoA + 4-Coumaroyl-CoA <=> CoA + CO2 + p-Coumaroyl-diketide-CoA. EC 2.3.1.-, 2.3.1.218
8. feruloyl-CoA:p-Coumaroyl-diketide-CoA C-feruloyltransferase (thioester-hydrolysing and decarboxylating) (rxn14284): H2O + Feruloyl-CoA + p-Coumaroyl-diketide-CoA <=> 2 CoA + CO2 + Demethoxycurcumin. EC 2.3.1.-, 2.3.1.217
9. p-coumaroyl-CoA:feruloyl-diketide-CoA C-coumaroyltransferase (thioester-hydrolysing and decarboxylating) (rxn14400): H2O + 4-Coumaroyl-CoA + Feruloyl-diketide-CoA <=> 2 CoA + CO2 + Demethoxycurcumin. EC 2.3.1.-
10. RXN-11243.c (rxn21570): 4-Coumaroyl-CoA => Feruloyl-CoA

Classes: Polyketide Biosynthesis; Secondary Metabolite Biosynthesis

Contains: trans-cinnamoyl-CoA biosynthesis